Pathway figure: Schematic representation of the effects of mitochondrial damge and ER stress in ALS pathogenesis
Paper: Implications of white matter damage in amyotrophic lateral sclerosis. Ting Zhou, et al. Mol Med Rep. 2017 Oct;16(4):4379-4392. PMC5646997, F1

Caption: Schematic representation of the effects of mitochondrial damge and ER stress in ALS pathogenesis. Dysfunction of glial cells results in decreased levels of chaperone proteins, including HSPs and members of the PDI family. The impaired expression of chaperone proteins results in protein misfolding, which impairs ER-Golgi apparatus trafficking. The UPR signaling pathway is activated due to ER stress caused by impaired ER-Golgi trafficking, and initiates cell apoptosis. In addition, mutations in superoxide dismutase 1 cause mitochondrial damage and oxidative stress, ultimately leading to abnormalities in axonal transportation. ER, endoplasmic reticulum; ALS, amyotrophic lateral sclerosis; HSP, heat shock protein; PDI, protein disulphide isomerase; UPR, unfolded protein response; PERK, protein kinase R-like endoplasmic reticulum kinase; ATF, activating transcription factor; IRE, inositol-requiring enzyme.
